Caption: COX and 5-LO pathway in the metabolism of PGE2 and pLT for in vitro diagnosis of NSAID-triggered hypersensitivity. Simplified pictogram of eicosanoid pathways in the metabolism PGE2 and leukotrienes implicated for in vitro diagnosis of NSAID-triggered hypersensitivity. AA is enzymatically cleaved by calcium-dependent PLA2 from phospholipids (predominantly) or from DAG (minor amounts). AA is metabolised by the COX-pathway or 5-LO pathway (but also by several other pathways not figured out here). COXs generate PGH2, which is further processed by PGE-synthase forming PGE2 (other PGH2 metabolising pathways not mentioned here). PGE2 binds to EP subtypes of which EP2 and EP4 generate cAMP for signalling cascade. cAMP in turn causes negative feedback on the 5-LO pathway. AA is also metabolised by the 5-LO pathway (in part assisted by FLAP) generating LTA4. LTA4 is further processed by calcium-dependent LTA4-synthase forming amino acids bearing LTC4, which is exported and extracellularly metabolised by enzymes forming LTD4 and LTE4, collectively named pLTs All three LTs bind to cysLTs or GPR17 with differential selectivity. 5-LO: 5-lipoxygenase, AA: arachidonic acid, ASA: acetylsalicylic acid, cAMP: cyclic-adenosine monophosphate; cysLT: receptor of pLT, DAG: diacylglycerole, COX: cyclooxygenase, EP: PGE-receptor,GPR17: orphan receptor, binding pLT and nucleotides, HPETE: hydroxyperoxy-eicosatetraenoic acid, HETE: hydroxy-eicosatetraenoic acid, NSAID: nonsteroidal anti-inflammatory drugs, PLA2: phospholipase A2, PG: prostaglandin, pLT: peptidoleukotrienes.
Paper: Pathogenic Mechanisms and In Vitro Diagnosis of AERD. Dirk Schäfer, et al. J Allergy (Cairo). 2012;2012:789232. PMC3357963, F2
Pathway figure: COX and 5-LO pathway in the metabolism of PGE2 and pLT for in vitro diagnosis of NSAID-triggered hypersensitivity
